Organism: Homo sapiens
Source: Lambert2018, tfcat annot

Members (6):
SUPT6H, TAF1B, TARDBP, TGFB1, WNT1, YBX3

Category: Not a TF - Evidence that it is not a TF